USPs are involved in regulating the Wnt signaling pathway
Ubiquitin-specific proteases as key regulators in the malignant progression and therapy resistance of colorectal cancer: current insights and future perspectives. Junyan Li, et al. Discov Oncol. 2025 Dec;16(NA). PMC12748465, F2

A USPs are involved in regulating the Wnt signaling pathway. B USPs are involved in regulating the PI3K/Akt/mTOR signaling pathway (by Figdraw 2.0). Promotes →; Inhibits ⟞

Possible Homo sapiens genes, matched automatically to the figure's text: LRP6, LRP5, APC, USP15, USP4, USP39, USP11, USP10, ZMIZ2, USP22, USP7, LRRC42, DDX3X, TSC2, TSC1, RHEB, USP25, USP6NL
